Enzyme: carnosic acid synthase
EC 1.14.14.61
Class: Oxidoreductases > Acting on paired donors, with incorporation or reduction of molecular oxygen > With reduced flavin or flavoprotein as one donor, and incorporation of one atom of oxygen into the other donor
Systematic name: 11-hydroxyferruginol,[reduced NADPH---hemoprotein reductase]:oxygen oxidoreductase
Also called: CYP76AK6; CYP76AK7; CYP76AK8

[Reaction]
11-hydroxyferruginol + 3 [reduced NADPH---hemoprotein reductase] + 3 O2 = carnosic acid + 3 [oxidized NADPH---hemoprotein reductase] + 4 H2O

[Reactions in KEGG]
Ferruginol + 3 [Reduced NADPH---hemoprotein reductase] + 3 Oxygen <=> Pisiferic acid + 3 [Oxidized NADPH---hemoprotein reductase] + 4 H2O (R11989)
11-Hydroxyferruginol + 3 [Reduced NADPH---hemoprotein reductase] + 3 Oxygen <=> Carnosic acid + 3 [Oxidized NADPH---hemoprotein reductase] + 4 H2O (R11973)

[Substrates]
11-hydroxyferruginol; [reduced NADPH---hemoprotein reductase]; O2

[Products]
carnosic acid; [oxidized NADPH---hemoprotein reductase]; H2O

[Pathways]
Diterpenoid biosynthesis (map00904)
Biosynthesis of secondary metabolites (map01110)

[Comment]
A cytochrome P-450 (heme-thiolate) protein isolated from the plants Salvia pomifera (apple sage), S. miltiorrhiza (red sage), S. fruticosa (Greek sage) and Rosmarinus officinalis (Rosemary).

[Orthologs]
carnosic acid synthase (CYP76AK6, K22638)

[History]
EC 1.14.14.61 created 2018

[References]
Ignea C et al. Carnosic acid biosynthesis elucidated by a synthetic biology platform. Proc Natl Acad Sci U S A 113:3681-6 (2016) PMID:26976595
Scheler U et al. Elucidation of the biosynthesis of carnosic acid and its reconstitution in yeast. Nat Commun 7:12942 (2016) PMID:27703160
